Reaction catalysed:
- 2'-deoxymugineate + NADP(+) = 3''-deamino-3''-oxonicotianamine + NADPH + H(+)
- 2'-deoxymugineate + NAD(+) = 3''-deamino-3''-oxonicotianamine + NADH + H(+)
Rhea reactions: 2'-deoxymugineate + NADP(+) = 3''-deamino-3''-oxonicotianamine + NADPH + H(+) (RHEA:16137); 2'-deoxymugineate + NAD(+) = 3''-deamino-3''-oxonicotianamine + NADH + H(+) (RHEA:16141)
Pathways recorded on its proteins:
- Siderophore biosynthesis (6)

Swiss-Prot proteins (6 in 4 organisms):
- Hordeum vulgare (Barley): DMAS1 (Q0PCF4)
- Oryza sativa subsp. japonica (Rice): DMAS1 (Q10PE7)
- Triticum aestivum (Wheat): DMAS1-A (W5DYE3), DMAS1-B (A0A1D5XGW0), DMAS1-D (A0A1X9QHJ0)
- Zea mays (Maize): DMAS1 (B4F9A4)

This is EC 1.1.1.285, 3''-deamino-3''-oxonicotianamine reductase.
Class: Oxidoreductases (EC 1.-.-.-) > Acting on the CH-OH group of donors (EC 1.1.-.-) > With NAD(+) or NADP(+) as acceptor (EC 1.1.1.-)
